MNXR202919: reaction in the MetaNetX namespace

Reaction: D-glucose + deacetylisoipecoside aglycone = deacetylisoipecoside + H2O
Mass and charge balanced.
Compounds:
- D-glucose (MNXM1364061; chebi:4167), C6H12O6, charge 0, SMILES OC[C@H]1OC(O)[C@H](O)[C@@H](O)[C@@H]1O
- deacetylisoipecoside aglycone (MNXM1410573; chebi:229557), C19H24NO6, charge 1, SMILES C=C[C@H]1[C@H](O)OC=C(C(=O)OC)[C@H]1C[C@@H]1[NH2+]CCC2=C1C=C(O)C(O)=C2
- deacetylisoipecoside (MNXM3253; chebi:58091), C25H34NO11, charge 1, SMILES C=C[C@H]1[C@H](O[C@@H]2O[C@H](CO)[C@@H](O)[C@H](O)[C@H]2O)OC=C(C(=O)OC)[C@H]1C[C@@H]1[NH2+]CCC2=C1C=C(O)C(O)=C2
- H2O (WATER; mnx:WATER), H2O, charge 0, SMILES [H]O[H]

The same reaction in each source database:
- Rhea 78887: deacetylisoipecoside + H2O = deacetylisoipecoside aglycone + D-glucose
